CHST11: innate immunity interactions
Curated in InnateDB. Organism: Homo sapiens.

- IRF8 interacts with CHST11 (physical association; CHST11 dna). chromatin immunoprecipitation assays, monocyte, histiocytic lymphoma cell, PMID 19801548